# ADP-ribosylation factor-like protein 13B
KEGG ortholog K07962
Symbol: ARL13B, ARL2L1

Diseases
Joubert syndrome and related disorders (H00530)

Functional classification
KEGG Orthology (KO) > Brite Hierarchies > Protein families: signaling and cellular processes > Cilium and associated proteins
KEGG Orthology (KO) > Brite Hierarchies > Protein families: signaling and cellular processes > GTP-binding proteins
Cilium and associated proteins > Primary cilia and associated proteins > Other primary cilia associated proteins
GTP-binding proteins > Small (monomeric) G-proteins > Arf/Sar Family > Others

Genes in model organisms
Homo sapiens (human): ARL13B
Mus musculus (house mouse): Arl13b
Caenorhabditis elegans (nematode): arl-13
Rattus norvegicus (rat): Arl13b
Danio rerio (zebrafish): arl13b

References
Barral DC et al. Arl13b regulates endocytic recycling traffic. Proc Natl Acad Sci U S A 109:21354-9 (2012) doi:10.1073/pnas.1218272110
